Regulon: Cg3261 regulon
Species: Corynebacterium glutamicum ATCC 13032
Database: RegPrecise 3
Biological process: Multidrug resistance; Multidrug efflux
Regulator family: GntR/Others
Regulator locus tag: cg3261
Regulog: Cg3261 - Corynebacteriaceae
Regulator type: Transcription factor
Size: 1 genes in 1 operons
Method: comparative genomics reconstruction; positions are relative to the first gene's start codon

Regulated operons:
Operon lp_2742
  Site: TAGGGTTAGTTATATGAGTAACCAACCATC at -39 (score 6.4)
  lp_2742 (cg3261): Transcriptional regulator, GntR family
